Pathway figure: Regulation of priming and fusion of insulin granules by glucose and the incretin GLP-1
Paper: Lessons from basic pancreatic beta cell research in type-2 diabetes and vascular complications. Lena Eliasson, et al. Diabetol Int. 2017 Jun;8(2):139-152. PMC6224961, F2
Automatic matches of the figure's words to Homo sapiens gene names (unchecked): CFTR, SNAP25, ANO1

Caption: Regulation of priming and fusion of insulin granules by glucose and the incretin GLP-1. Uptake of glucose into the beta cell leads to increased intracellular ATP through metabolism. GLP-1 binds to G-protein coupled receptors and increase intracellular cAMP. The model is valid also for other compounds able to increase intracellular ATP and cAMP. ATP initiate the triggering pathway of beta cell stimulus-secretion coupling (right) leading to the increase in intracellular Ca2+ needed for fusion. Both cAMP and ATP facilitate granular priming and are therefore involved in amplification of the secretory response. Many different proteins and ion channels are involved as described in detail in the text. VDCC Voltage Dependent Ca2+ Channel, SUR1 Sulphonylurea Receptor, EPAC Exchange Protein directly activated by cAMP, CLC3 Cl− Voltage gated Channel 3, gSUR granular Sulphonylureas Receptor, CFTR Cystic Fibrosis Transmembrane Regulator, ANO1 Anoctamin 1 Ca2+ activated Cl− channel
